Text mining of the figure suggests these Homo sapiens genes: PLCG1, PLCB4, AKT3, PLCB3, PLCB1, PIK3R6, PLCG2, PKD2, PLCB2, PLCD3, PCSK1, PLCE1, AKT2, PLCD4, PLCZ1, PIK3R5, PLCD1, PIK3R3, PIK3R4, AKT1, STIM1, PIK3CD, UBXN11, PIK3CA, PIK3CG, PIK3CB

Caption: Proposed model. A. In the cell without PC1 expression, the PI3K/Akt pathway is not active, and PC2 is retained in the ER. Extracellular signals that activate the phospholipase C (PLC) pathway induce production of IP3 to activate the IP3R. Activation of the IP3R releases Ca2+ from within the ER to cytosol. PC2, which is retained in the ER interacts with IP3R and facilitates the release of Ca2+. Enhancement of Ca2+ release by PC2-IP3R interaction eventually leads to Ca2+ depletion in the ER and activation of the store-operated Ca2+ influx (SOC). Blue arrow represents Ca2+ movement, and orange arrow represents activation of inhibition (arrow with flat head) of cellular activities. B. In the cell with PC1 expression, the PI3K/Akt pathway is activated. This signaling pathway leads to an increase of STIM1-IP3R complex, reduction of the PC2-IP3R interaction in the ER, and probably translocation of PC2 from the ER to the plasma membrane. PC2 interacts with PC1 at the plasma membrane to serve as a Ca2+ influx channel. Extracellular signals that activate the PLC pathway induce production of IP3 to activate the IP3R. Activation of the IP3R will stimulate Ca2+ release, however, reduction of the PC2-IP3R interaction and increased the association of STIM1-IP3R inhibit release of intracellular Ca2+ that eventually keeps the Ca2+ level within the ER high, and therefore inactivate the SOC.
Paper: Polycystin-1, 2, and STIM1 Interact with IP3R to Modulate ER Ca2+ Release through the PI3K/Akt Pathway. Netty G. Santoso, et al. Cell Physiol Biochem. 2011 Jun;27(6):715-726. PMC3221273, F7
Pathway figure: Proposed model
